EC 2.7.8.34: CDP-L-myo-inositol myo-inositolphosphotransferase

Other names: DIPPS
Class: Transferases (EC 2.-.-.-) > Transferring phosphorus-containing groups (EC 2.7.-.-) > Transferases for other substituted phosphate groups (EC 2.7.8.-)
Reaction catalysed:
- CDP-1L-myo-inositol + 1D-myo-inositol 3-phosphate = bis(1L-myo-inositol) 3,1'-phosphate 1-phosphate + CMP + H(+)
Rhea reactions: CDP-1L-myo-inositol + 1D-myo-inositol 3-phosphate = bis(1L-myo-inositol) 3,1'-phosphate 1-phosphate + CMP + H(+) (RHEA:31327)
Comments:
- In many organisms this activity is catalyzed by a bifunctional enzyme.
- The di-myo-inositol-1,3'-phosphate-1'-phosphate synthase domain of the bifunctional EC 2.7.7.74/EC 2.7.8.34 uses only 1L-myo-inositol 1-phosphate as an alcohol acceptor, but CDP-glycerol, as well as CDP-1L-myo-inositol and CDP-D-myo-inositol, are recognized as alcohol donors.
- The enzyme is involved in biosynthesis of bis(1L-myo-inositol) 1,3-phosphate, a widespread organic solute in microorganisms adapted to hot environments.
Cofactors recorded on its proteins: Mg(2+) (4)

Swiss-Prot proteins (5 in 5 organisms):
- Aquifex aeolicus (strain VF5): spsI (O67379)
- Archaeoglobus fulgidus (strain ATCC 49558 / DSM 4304 / JCM 9628 / NBRC 100126 / VC-16): AF_0263 (O29976)
- Pyrococcus furiosus (strain ATCC 43587 / DSM 3638 / JCM 8422 / Vc1): PF1058 (Q8U1Z6)
- Rubrobacter xylanophilus (strain DSM 9941 / JCM 11954 / NBRC 16129 / PRD-1): Rxyl_1212 (Q1AWQ0)
- Thermococcus kodakarensis (strain ATCC BAA-918 / JCM 12380 / KOD1) (Pyrococcus kodakaraensis (strain KOD1)): TK2279 (Q5JDA9)
